# Mavs (mitochondrial antiviral signaling protein)

Organism: Mus musculus
Source: PhosphoSitePlus regulatory sites

Modified sites with a known effect (4):
- K7 succinylation: _MTFAEDkTYKYIRD | domain CARD_2 | function: activity, induced | note: cellular antiviral response | PMID 32301534
- K325 ubiquitylation: LTNTAPSkLPSNSVY | process: transcription, induced; signaling pathway regulation | note: IFN signaling pathway | PMID 29743353
- S328 phosphorylation: TAPSKLPsNSVYAGT | process: transcription, induced | PMID 28725479
- S330 phosphorylation: PSKLPSNsVYAGTVP | process: transcription, induced | PMID 28725479

Protein type: Adaptor/scaffold; Membrane protein, integral
UniProt: Q8VCF0
